Organism: Pseudomonas aeruginosa PAO1
Location: Cytoplasmic
Specific function: ATP binding

Protein: conserved hypothetical protein (PA2353)